Apoptotic cell death
Key event 1817, AOP-Wiki

Level of organisation: Cellular
Upstream events: Increase, Mitochondrial dysfunction; Increase, Endoplasmic reticulum stress
Downstream events: Increase in inflammation

Part of:
- Immune mediated hepatitis (AOP 362, as key event)
- Toxicological mechanisms of hepatocyte apoptosis through the PARP1 dependent cell death pathway (AOP 423, as adverse outcome)